Pathway figure: Interaction Between Non-Coding RNAs and Interferons: With an Especial Focus on Type I Interferons
Paper: Interaction Between Non-Coding RNAs and Interferons: With an Especial Focus on Type I Interferons. Soudeh Ghafouri-Fard, et al. Front Immunol. 2022;13:877243. PMC9091820, F2
Automatic matches of the figure's words to Homo sapiens gene names (unchecked): AFAP1-AS1, TRAF3, TBK1, MAVS, IRF8, BCL2, IRF3, CGAS, TLR3, IRF7, TLR4, TLR7, MYD88, TLR8, IRAK1, TLR9, IFNAR1, IFNAR2, TYK2, BANCR, STAT2, STAT1, IRF9, OAS2, OAS1, OAS3, IFITM1, SOCS1, MX1, MX2, LINC00513
Automatic matches of the figure's words to Mus musculus gene names (unchecked): Traf3, Tbk1, Mavs, Irf8, Bcl2, Irf3, Cgas, Tlr3, Irf7, Tlr7, Myd88, Tlr8, Irak1, Ifna, Tlr9, Ifnar1, Ifnar2, Tyk2, Stat2, Stat1, Irf9, Oas2, Oas3, Ifitm1, Socs1, Mx1, Mx2, nr

Caption: A schematic illustration of the role of several lncRNAs in regulating the IFN signaling pathway in several human diseases, including autoimmune conditions and viral infections. Accumulating evidence has illustrated that lncRNAs modulating IFN signaling cascade could participate in the pathogenesis of various kinds of human cancers as well as immune-related disorders. It has been reported that lncRNA RP11-2B6.2 could play an important role as a positive regulator of type I INF signaling pathway in Lupus Nephritis via up-regulating the expression levels of IFIT-1/3, ISG, Mx2, CXCL10, JAK1, STAT-1, TYK2, and decreasing SOCS1 expression (). Moreover, another research has revealed that lncRNA loc107051710 could elevate the expression levels of IFN-α, IFN-β, Mx1, STAT-1/2, OAS via modulating IRF8, thereby enhancing the antiviral activity of ISGs to prevent infectious bursal disease virus (IBDV) infection (). Blue lines indicate the positive regulatory effect among lncRNAs and their targets, and brown lines depict a negative one among them. All the information regarding the role of these lncRNAs involved in the modulation of the IFN signaling cascade in various types of immune deficiency diseases and cancers can be seen in .
